Organism: Archaeoglobus fulgidus (strain ATCC 49558 / DSM 4304 / JCM 9628 / NBRC 100126 / VC-16)

Sub-pathway: FAD from FMN
Step 1 of 1: FAD synthase, gene ribL (AF_1418), UniProt O28854, EC 2.7.7.2
  FMN + ATP + H(+) = FAD + diphosphate [RHEA:17237]
  Cofactors: a divalent metal cation
  Function: Catalyzes the transfer of the AMP portion of ATP to flavin mononucleotide (FMN) to produce flavin adenine dinucleotide (FAD) coenzyme.
  Evidence for the pathway: by sequence model

Pathway: FAD biosynthesis (cofactor biosynthesis) in Archaeoglobus fulgidus (strain ATCC 49558 / DSM 4304 / JCM 9628 / NBRC 100126 / VC-16).
